One subsystem of Parageobacillus thermoglucosidasius NCIMB 11955 genome-scale model (BioModels BIOMD0000001084), a genome-scale metabolic model of Parageobacillus thermoglucosidasius: 23 reactions and 22 genes.

- H2O + Maltose (malt_c) → 2 D-Glucose in the cytosol. maltose glucohydrolase, encoded by RTMO04728. KEGG R00028.
- AMP + ATP ⇌ 2 ADP in the cytosol. ATP:AMP phosphotransferase (EC 2.7.4.3), encoded by RTMO05248. Rhea 12973; KEGG R00127; MetaNetX MNXR95450.
- ATP + Thiamin → AMP + Thiamine diphosphate in the cytosol. ATP:thiamine diphosphotransferase (EC 2.7.6.2), encoded by RTMO04039. Rhea 11576; KEGG R00619; MetaNetX MNXR104886.
- H2O + Thiamine diphosphate → Thiamin monophosphate + H+ + Orthophosphate in the cytosol. Thiamin diphosphate phosphohydrolase (EC 3.6.1.15), encoded by RTMO04972. Rhea 27998; KEGG R00615; MetaNetX MNXR104756.
- ATP + Thiamin monophosphate → Thiamine diphosphate + ADP in the cytosol. ATP:thiamin-phosphate phosphotransferase (EC 2.7.4.16), encoded by RTMO00250. Rhea 15913; KEGG R00617; MetaNetX MNXR104907.
- ATP + Thiamine diphosphate + 3 H+ → Thiamin triphosphate + ADP in the cytosol. ATP:thiamine-diphosphate phosphotransferase (EC 2.7.4.15), encoded by RTMO04039. Rhea 11240; KEGG R00616; MetaNetX MNXR104888.
- H2O + Thiamin → 4-Amino-5-hydroxymethyl-2-methylpyrimidine + H+ + 5-(2-Hydroxyethyl)-4-methylthiazole in the cytosol. Thiamin hydrolase (EC 3.5.99.2), encoded by RTMO12345. Rhea 17509; KEGG R02133; MetaNetX MNXR104901.
- ATP + 4-Amino-5-hydroxymethyl-2-methylpyrimidine → H+ + ADP + 4-Amino-2-methyl-5-phosphomethylpyrimidine in the cytosol. ATP:4-amino-5-hydroxymethyl-2-methylpyrimidine 5-phosphotransferase (EC 2.7.1.49), encoded by RTMO02818 or RTMO01875. Rhea 23096; KEGG R03471; MetaNetX MNXR100664.
- ATP + H+ + 4-Amino-2-methyl-5-phosphomethylpyrimidine → 2-Methyl-4-amino-5-hydroxymethylpyrimidine + ADP in the cytosol. ATP:4-amino-2-methyl-5-phosphomethylpyrimidine phosphotransferase (EC 2.7.4.7), encoded by RTMO02818 or RTMO01875. Rhea 19893; KEGG R04509; MetaNetX MNXR103045.
- 2-Methyl-4-amino-5-hydroxymethylpyrimidine + 4-Methyl-5-(2-phosphoethyl)-thiazole → Pyrophosphate + Thiamin monophosphate in the cytosol. 2-methyl-4-amino-5-hydroxymethylpyrimidine-diphosphate:4-methyl-5-(2-phosphoethyl)-thiazole 2-methyl-4-aminopyridine-5-methenyltransferase (EC 2.5.1.3), encoded by RTMO01874 or RTMO03650. Rhea 22328; KEGG R03223; MetaNetX MNXR104908.
- 2-Methyl-4-amino-5-hydroxymethylpyrimidine + 2-(2-Carboxy-4-methylthiazol-5-yl)ethyl phosphate → CO2 + Pyrophosphate + Thiamin monophosphate + H+ in the cytosol. 2-methyl-4-amino-5-hydroxymethylpyrimidine-diphosphate:2-(2-carboxy-4-methylthiazol-5-yl)ethyl phosphate 2-methyl-4-aminopyrimidine-5-methenyltransferase (EC 2.5.1.3), encoded by RTMO05985. KEGG R10712.
- ATP + 5-(2-Hydroxyethyl)-4-methylthiazole → ADP + 4-Methyl-5-(2-phosphoethyl)-thiazole in the cytosol. ATP:4-methyl-5-(2-hydroxyethyl)-thiazole 2-phosphotransferase (EC 2.7.1.50), encoded by RTMO01876. Rhea 24212; KEGG R04448; MetaNetX MNXR100611.
- 3 H2O + 2-Amino-4-hydroxy-6-(erythro-1,2,3-trihydroxypropyl)dihydropteridine → 2-Amino-4-hydroxy-6-(D-erythro-1,2,3-trihydroxypropyl)-7,8- + 2 H+ + 3 Orthophosphate in the cytosol. 2-Amino-4-hydroxy-6-(erythro-1,2,3-trihydroxypropyl) dihydropteridine triphosphate phosphohydrolase (alkaline optimum) (EC 3.1.3.1), encoded by RTMO01667. KEGG R04620; MetaNetX MNXR139295.
- H2O + D-Alanine + Oxygen → Ammonium + Pyruvate + H2O2 in the cytosol. D-alanine:oxygen oxidoreductase (deaminating) (EC 1.4.3.19), encoded by RTMO03651. Rhea 22688; KEGG R05861; MetaNetX MNXR97134.
- Glyceraldehyde 3-phosphate + Pyruvate + H+ → CO2 + 1-Deoxy-D-xylulose in the cytosol. 1-Deoxy-D-xylulose-5-phosphate pyruvate-lyase (carboxylating) (EC 2.2.1.7), encoded by RTMO04050. Rhea 12605; KEGG R05636; MetaNetX MNXR97831.
- Iminoglycine + 1-Deoxy-D-xylulose + H+ + Thiocarboxy-[sulfur-carrier protein] → 2 H2O + 2-[(2R,5Z)-2-Carboxy-4-methylthiazol-5(2H)-ylidene]ethyl phosphate + [Sulfur-carrier protein]-Gly-Gly in the cytosol. 1-deoxy-D-xylulose 5-phosphate:thiol sulfurtransferase (EC 2.8.1.10), encoded by RTMO05971. KEGG R10247.
- 2-[(2R,5Z)-2-Carboxy-4-methylthiazol-5(2H)-ylidene]ethyl phosphate ⇌ 2-(2-Carboxy-4-methylthiazol-5-yl)ethyl phosphate in the cytosol. 2-(2-carboxy-4-methylthiazol-5-yl)ethyl phosphate isomerase (EC 5.3.99.10), encoded by RTMO05970. KEGG R09977.
- ATP + 2 H+ + [Sulfur-carrier protein]-Gly-Gly → Pyrophosphate + Adenylyl-[sulfur-carrier protein] in the cytosol. ATP:[ThiS] adenylyltransferase (EC 2.7.7.73), encoded by RTMO05973. KEGG R07459.
- [Enzyme]-S-sulfanylcysteine + Adenylyl-[sulfur-carrier protein] + Hydrogen-Acceptor ⇌ AMP + 2 H+ + Thiocarboxy-[sulfur-carrier protein] + [Enzyme]-cysteine + Acceptor in the cytosol. Sulfur transferase (EC 2.8.1.11), encoded by RTMO06132. KEGG R07461.
- NADPH + Acceptor → NADP+ + Hydrogen-Acceptor in the cytosol. Regeneration of hacc3, encoded by RTMO06133. Assumed with NADP(H)
- L-Cysteine + [Enzyme]-cysteine ⇌ L-Alanine + [Enzyme]-S-sulfanylcysteine in the cytosol. L-cysteine:[ThiI] sulfurtransferase (EC 2.8.1.7), encoded by RTMO05972. KEGG R07460.
- Glycine + Oxygen → Iminoglycine + H2O2 in the cytosol. glycine:oxygen oxidoreductase (EC 1.4.3.19), encoded by RTMO03651. Rhea 33343; KEGG R07463; MetaNetX MNXR111096.
- Aminoimidazole + S-Adenosyl-L-methionine → 5'-Deoxyadenosine + CO + Formate + L-Methionine + 4 H+ + 4-Amino-2-methyl-5-phosphomethylpyrimidine in the cytosol. 5-amino-1-(5-phospho-D-ribosyl)imidazole formate-lyase (EC 4.1.99.17), encoded by RTMO06131. KEGG R03472.

Genes: RTMO04728, RTMO05248, RTMO04972, RTMO04039, RTMO00250, RTMO01874, RTMO03650, RTMO02818, RTMO01875, RTMO01876, RTMO12345, RTMO01667, RTMO04050, RTMO03651, RTMO05970, RTMO05971, RTMO05972, RTMO05973, RTMO05985, RTMO06131, RTMO06132, RTMO06133

Subsystem: 00730 - Thiamine metabolism